Organism: Homo sapiens
Source: UbiBrowser, known E3 ligase substrates

Substrates (7):
- MDM2 (MDM2 proto-oncogene): PMID 21333377
- NR4A1 (nuclear receptor subfamily 4 group A member 1): PMID 30224829
- CD3D (CD3 delta subunit of T-cell receptor complex): PMID 17314412
- AKT1 (AKT serine/threonine kinase 1): PMID 21333377
- AKT2 (AKT serine/threonine kinase 2): PMID 21333377
- TRIM13 (tripartite motif containing 13): PMID 31744379
- VCP (valosin containing protein): PMID 22199232

E3 family: RING
E3 ubiquitin ligase: TRIM13 (tripartite motif containing 13)
